MNXR202427: reaction in the MetaNetX namespace

Reaction: a tRNA with a 3' CCA end + 2 CTP + ATP = 3 diphosphate + a tRNA with a 3' CCACCA end
Not balanced or not checked.
Compounds:
- a tRNA with a 3' CCA end (MNXM1090135; rheaG:10468)
- CTP (MNXM1103718; chebi:37563), C9H12N3O14P3, charge -4, SMILES NC1=NC(=O)N([C@@H]2O[C@H](COP(=O)([O-])OP(=O)([O-])OP(=O)([O-])[O-])[C@@H](O)[C@H]2O)C=C1
- ATP (MNXM3; chebi:30616), C10H12N5O13P3, charge -4, SMILES NC1=NC=NC2=C1N=CN2[C@@H]1O[C@H](COP(=O)([O-])OP(=O)([O-])OP(=O)([O-])[O-])[C@@H](O)[C@H]1O
- diphosphate (MNXM11; chebi:33019), HO7P2, charge -3, SMILES [H]OP(=O)([O-])OP(=O)([O-])[O-]
- a tRNA with a 3' CCACCA end (MNXM1563414; rheaG:18655)

The same reaction in each source database:
- Rhea 76235: a tRNA with a 3' CCA end + 2 CTP + ATP = a tRNA with a 3' CCACCA end + 3 diphosphate
